Kinetic measurements of one enzymatic reaction
Armoracia rusticana: peroxidase (EC 1.11.1.7), PRXC1A (P00433). Source: Reactivity of horseradish peroxidase compound II toward substrates: kinetic evidence for a two-step mechanism (PMID 11052672).
  - forward direction; rate law Ping Pong; 25 °C; Km(H2O2) 0.000112 ± 6e-06 M, Km(N-Acetyldopamine) 0.0014 ± 0.0001 M, Vmax 3.6e-06 ± 1.5e-07 M s^-1, concentration(N-Acetyldopamine) 0 to 0.01 M, concentration(unknown compound) 1e-09 M, concentration(H2O2) 0.0002 M, kcat 1800 ± 75 s^-1

Reaction: H2O2 + N-Acetyldopamine <-> 2 H2O + N-Acetyldopamine quinone (SABIO-RK)